Ureidoglycolate hydrolase (DAL3, YIR032C, UniProt P32459)

Organism: Saccharomyces cerevisiae S288C
EC: 4.3.2.3
Location: Cell membrane; Lipid-anchor; Cytoplasmic side (Potential)
General function: Involved in ureidoglycolate hydrolase activity
Specific function: Utilization of purines as secondary nitrogen sources, when primary sources are limiting

Reactions:
water + hydron + Ureidoglycolic acid <=> Glyoxylic acid + Carbon dioxide + Ammonium

Pathways:
Purine metabolism (ec00230)

Metabolites:
Glyoxylic acid; Ammonia; (S)-Ureidoglycolic acid; Ammonium; hydron; water; Carbon dioxide

Gene Ontology:
Function: catalytic activity; hydrolase activity; hydrolase activity, acting on carbon-nitrogen (but not peptide) bonds; hydrolase activity, acting on carbon-nitrogen (but not peptide) bonds, in linear amidines; ureidoglycolate hydrolase activity
Process: metabolic process; nitrogen compound metabolic process; amine metabolic process; allantoin metabolic process; allantoin catabolic process

References:
PMID 1776360, PMID 9169870